MNXR168593: reaction in the MetaNetX namespace

Reaction: acetoacetyl-CoA (MNXM1103802) + (R)-carnitine (MNXM1105737) = O-3-oxobutanoyl-(R)-carnitine (MNXM147234) + CoA (MNXM727276)
Mass and charge balanced.
Compounds:
- acetoacetyl-CoA (MNXM1103802; chebi:57286), C25H36N7O18P3S, charge -4, SMILES CC(=O)CC(=O)SCCNC(=O)CCNC(=O)[C@H](O)C(C)(C)COP(=O)([O-])OP(=O)([O-])OC[C@H]1O[C@@H](N2C=NC3=C2N=CN=C3N)[C@H](O)[C@@H]1OP(=O)([O-])[O-]
- (R)-carnitine (MNXM1105737; chebi:16347), C7H15NO3, charge 0, SMILES C[N+](C)(C)C[C@H](O)CC(=O)[O-]
- O-3-oxobutanoyl-(R)-carnitine (MNXM147234; chebi:84841), C11H19NO5, charge 0, SMILES CC(=O)CC(=O)O[C@H](CC(=O)[O-])C[N+](C)(C)C
- CoA (MNXM727276; chebi:57287), C21H32N7O16P3S, charge -4, SMILES CC(C)(COP(=O)([O-])OP(=O)([O-])OC[C@H]1O[C@@H](N2C=NC3=C2N=CN=C3N)[C@H](O)[C@@H]1OP(=O)([O-])[O-])[C@@H](O)C(=O)NCCC(=O)NCCS

The same reaction in each source database:
- Rhea 44996: acetoacetyl-CoA + (R)-carnitine = O-3-oxobutanoyl-(R)-carnitine + CoA
